# 4-aminoimidazole aminohydrolase
KEGG reaction R04731

Equation:
5-Aminoimidazole + H2O <=> Imidazolone + Ammonia

Compounds:
H2O (C00001, H2O)
Ammonia (C00014, NH3)
5-Aminoimidazole (C05239, C3H5N3)
Imidazolone (C06195, C3H4N2O)

Substrate-product pairs:
5-Aminoimidazole / Imidazolone (RC01207)

Pathways:
Purine metabolism (map00230)
Metabolic pathways (map01100)

Enzymes:
aminoimidazolase (EC 3.5.4.8)

Cross-references:
RHEA: 22351
